RHEA:42528: 23S rRNA pseudouridine(955/2504/2580) synthase

Enzyme classification: EC 5.4.99.24, 23S rRNA pseudouridine(955/2504/2580) synthase
Equation: uridine(955/2504/2580) in 23S rRNA = pseudouridine(955/2504/2580) in 23S rRNA
Left side:
- uridine(955/2504/2580) in 23S rRNA: GENERIC:10099; reactive part UMP residue (CHEBI:65315, position 2504); reactive part UMP residue (CHEBI:65315, position 2580); reactive part UMP residue (CHEBI:65315, position 955)
Right side:
- pseudouridine(955/2504/2580) in 23S rRNA: GENERIC:10100; reactive part psi-uridine residue (CHEBI:65314, position 2504); reactive part psi-uridine residue (CHEBI:65314, position 2580); reactive part psi-uridine residue (CHEBI:65314, position 955)
Reaction SMILES (left to right): *O[C@H]1[C@@H](O)[C@H](N2C=CC(=O)NC2=O)O[C@@H]1COP(*)(=O)[O-].*O[C@H]1[C@@H](O)[C@H](N2C=CC(=O)NC2=O)O[C@@H]1COP(*)(=O)[O-].*O[C@H]1[C@@H](O)[C@H](N2C=CC(=O)NC2=O)O[C@@H]1COP(*)(=O)[O-]>>*O[C@H]1[C@@H](O)[C@H](C2=CNC(=O)NC2=O)O[C@@H]1COP(*)(=O)[O-].*O[C@H]1[C@@H](O)[C@H](C2=CNC(=O)NC2=O)O[C@@H]1COP(*)(=O)[O-].*O[C@H]1[C@@H](O)[C@H](C2=CNC(=O)NC2=O)O[C@@H]1COP(*)(=O)[O-]
Status: approved, chemically balanced.
Gene Ontology function: GO:0160141 23S rRNA pseudouridine(955/2504/2580) synthase activity
Cross-references: EcoCyc RXN-11838; MetaCyc RXN-11838

Enzymes curated in Swiss-Prot (22 proteins, 22 organisms):
- Escherichia coli (strain K12): rluC, Ribosomal large subunit pseudouridine synthase C (P0AA39; experimental; PMID:9660827)
- Buchnera aphidicola subsp. Acyrthosiphon pisum (strain APS) (Acyrthosiphon pisum symbiotic bacterium): rluC, Ribosomal large subunit pseudouridine synthase C (P57430)
- Buchnera aphidicola subsp. Baizongia pistaciae (strain Bp): rluC, Ribosomal large subunit pseudouridine synthase C (Q89AH2)
- Buchnera aphidicola subsp. Schizaphis graminum (strain Sg): rluC, Ribosomal large subunit pseudouridine synthase C (Q8K9J8)
- Escherichia coli O157:H7: rluC, Ribosomal large subunit pseudouridine synthase C (Q8X8J3)
- Escherichia coli O6:H1 (strain CFT073 / ATCC 700928 / UPEC): rluC, Ribosomal large subunit pseudouridine synthase C (Q8FIP7)
- Haemophilus ducreyi (strain 35000HP / ATCC 700724): rluC, Ribosomal large subunit pseudouridine synthase C (P59835)
- Haemophilus influenzae (strain ATCC 51907 / DSM 11121 / KW20 / Rd): rluC, Ribosomal large subunit pseudouridine synthase C (P44433)
- Pasteurella multocida (strain Pm70): rluC, Ribosomal large subunit pseudouridine synthase C (Q9CM51)
- Pseudomonas aeruginosa (strain ATCC 15692 / DSM 22644 / CIP 104116 / JCM 14847 / LMG 12228 / 1C / PRS 101 / PAO1): rluC, Ribosomal large subunit pseudouridine synthase C (Q9HZM9)
- Rickettsia bellii (strain RML369-C): rluC, Ribosomal large subunit pseudouridine synthase C (Q1RJX7)
- Rickettsia conorii (strain ATCC VR-613 / Malish 7): rluC, Ribosomal large subunit pseudouridine synthase C (Q92IS6)
- Rickettsia felis (strain ATCC VR-1525 / URRWXCal2) (Rickettsia azadi): rluC, Ribosomal large subunit pseudouridine synthase C (Q4UKQ3)
- Rickettsia prowazekii (strain Madrid E): rluC, Ribosomal large subunit pseudouridine synthase C (Q9ZDR7)
- Rickettsia typhi (strain ATCC VR-144 / Wilmington): rluC, Ribosomal large subunit pseudouridine synthase C (Q68XB2)
- Salmonella typhi: rluC, Ribosomal large subunit pseudouridine synthase C (Q8Z7J7)
- Salmonella typhimurium (strain LT2 / SGSC1412 / ATCC 700720): rluC, Ribosomal large subunit pseudouridine synthase C (Q8ZQ16)
- Shigella flexneri: rluC, Ribosomal large subunit pseudouridine synthase C (P0AA40)
- Vibrio cholerae serotype O1 (strain ATCC 39315 / El Tor Inaba N16961): rluC, Ribosomal large subunit pseudouridine synthase C (Q9KQH0)
- Vibrio parahaemolyticus serotype O3:K6 (strain RIMD 2210633): rluC, Ribosomal large subunit pseudouridine synthase C (Q87N15)
- Vibrio vulnificus (strain CMCP6): rluC, Ribosomal large subunit pseudouridine synthase C (Q8D8G1)
- Yersinia pestis: rluC, Ribosomal large subunit pseudouridine synthase C (Q8ZFU1)

Literature: PMID:17337586, PMID:9660827
